anethole
Spodoptera frugiperda, Comparative Toxicogenomics Database, MeSH C006578

Effects on cell and tissue processes:
- [anethole co-treated with Limonene] results in increased apoptotic process, in Testis (PMID 27989598)
- anethole affects determination of adult lifespan (PMID 27989598)
- [Limonene co-treated with anethole] affects determination of adult lifespan (PMID 27989598)
- anethole affects regulation of oviposition (PMID 27989598)
- [Limonene co-treated with anethole] affects regulation of oviposition (PMID 27989598)
